Curated chemical-gene interactions, Comparative Toxicogenomics Database
Organism: Homo sapiens

The compound results in decreased expression of protein:
- FTH1, GPX4, NFE2L2, SLC7A11 (PMID 39934342)

The compound results in increased expression of protein:
- ACSL4, KEAP1 (PMID 39934342)

Interactions in context:
- Curcumin inhibits the reaction [the compound results in increased expression of ACSL4 protein] (PMID 39934342)
- Deferoxamine inhibits the reaction [the compound results in increased expression of ACSL4 protein] (PMID 39934342)
- ferrostatin-1 inhibits the reaction [the compound results in increased expression of ACSL4 protein] (PMID 39934342)
- KEAP1 protein affects the reaction [the compound results in increased expression of ACSL4 protein] (PMID 39934342)
- Curcumin inhibits the reaction [the compound results in decreased expression of FTH1 protein] (PMID 39934342)
- Deferoxamine inhibits the reaction [the compound results in decreased expression of FTH1 protein] (PMID 39934342)
- ferrostatin-1 inhibits the reaction [the compound results in decreased expression of FTH1 protein] (PMID 39934342)
- KEAP1 protein affects the reaction [the compound results in decreased expression of FTH1 protein] (PMID 39934342)
- Curcumin inhibits the reaction [the compound results in decreased expression of GPX4 protein] (PMID 39934342)
- Deferoxamine inhibits the reaction [the compound results in decreased expression of GPX4 protein] (PMID 39934342)
- ferrostatin-1 inhibits the reaction [the compound results in decreased expression of GPX4 protein] (PMID 39934342)
- KEAP1 protein affects the reaction [the compound results in decreased expression of GPX4 protein] (PMID 39934342)
- KEAP1 protein affects the reaction [the compound results in decreased expression of SLC7A11 protein] (PMID 39934342)
- Curcumin inhibits the reaction [the compound results in decreased expression of SLC7A11 protein] (PMID 39934342)
- Deferoxamine inhibits the reaction [the compound results in decreased expression of SLC7A11 protein] (PMID 39934342)
- ferrostatin-1 inhibits the reaction [the compound results in decreased expression of SLC7A11 protein] (PMID 39934342)

Effects on cell and tissue processes:
- Curcumin inhibits the reaction [[the compound affects cellular iron ion homeostasis] which results in increased abundance of Iron], in Liver, Cell Line, Transformed (PMID 39934342)
- Deferoxamine inhibits the reaction [[the compound affects cellular iron ion homeostasis] which results in increased abundance of Iron], in Liver, Cell Line, Transformed (PMID 39934342)
- ferrostatin-1 inhibits the reaction [[the compound affects cellular iron ion homeostasis] which results in increased abundance of Iron], in Liver, Cell Line, Transformed (PMID 39934342)
- the compound affects cellular iron ion homeostasis, in Liver, Cell Line, Transformed (PMID 39934342)
- [the compound affects cellular iron ion homeostasis] which results in increased abundance of Iron, in Liver, Cell Line, Transformed (PMID 39934342)
- KEAP1 protein affects the reaction [[the compound affects cellular iron ion homeostasis] which results in increased abundance of Iron], in Liver, Cell Line, Transformed (PMID 39934342)
- SLC7A11 protein inhibits the reaction [Deferoxamine inhibits the reaction [[the compound affects cellular iron ion homeostasis] which results in increased abundance of Iron]], in Liver, Cell Line, Transformed (PMID 39934342)
- Curcumin inhibits the reaction [the compound results in decreased cellular metabolic process], in Liver, Cell Line, Transformed (PMID 39934342)
- Deferoxamine inhibits the reaction [the compound results in decreased cellular metabolic process], in Liver, Cell Line, Transformed (PMID 39934342)
- ferrostatin-1 inhibits the reaction [the compound results in decreased cellular metabolic process], in Liver, Cell Line, Transformed (PMID 39934342)
- the compound results in decreased cellular metabolic process, in Liver, Cell Line, Transformed (PMID 39934342)
- KEAP1 protein inhibits the reaction [the compound results in decreased cellular metabolic process], in Liver, Cell Line, Transformed (PMID 39934342)
- SLC7A11 protein inhibits the reaction [the compound results in decreased cellular metabolic process], in Liver, Cell Line, Transformed (PMID 39934342)
- Curcumin inhibits the reaction [[the compound affects glutathione metabolic process] which results in decreased abundance of Glutathione], in Liver, Cell Line, Transformed (PMID 39934342)
- Deferoxamine inhibits the reaction [[the compound affects glutathione metabolic process] which results in decreased abundance of Glutathione], in Liver, Cell Line, Transformed (PMID 39934342)
- ferrostatin-1 inhibits the reaction [[the compound affects glutathione metabolic process] which results in decreased abundance of Glutathione], in Liver, Cell Line, Transformed (PMID 39934342)
- the compound affects glutathione metabolic process, in Liver, Cell Line, Transformed (PMID 39934342)
- [the compound affects glutathione metabolic process] which results in decreased abundance of Glutathione, in Liver, Cell Line, Transformed (PMID 39934342)
- KEAP1 protein affects the reaction [[the compound affects glutathione metabolic process] which results in decreased abundance of Glutathione], in Liver, Cell Line, Transformed (PMID 39934342)
- SLC7A11 protein inhibits the reaction [[the compound affects glutathione metabolic process] which results in decreased abundance of Glutathione], in Liver, Cell Line, Transformed (PMID 39934342)
- Curcumin inhibits the reaction [[the compound results in increased lipid oxidation] which results in increased abundance of Malondialdehyde], in Liver, Cell Line, Transformed (PMID 39934342)
- Deferoxamine inhibits the reaction [[the compound results in increased lipid oxidation] which results in increased abundance of Malondialdehyde], in Liver, Cell Line, Transformed (PMID 39934342)
- ferrostatin-1 inhibits the reaction [[the compound results in increased lipid oxidation] which results in increased abundance of Malondialdehyde], in Liver, Cell Line, Transformed (PMID 39934342)
- the compound results in increased lipid oxidation, in Liver, Cell Line, Transformed (PMID 39934342)
- [the compound results in increased lipid oxidation] which results in increased abundance of Malondialdehyde, in Liver, Cell Line, Transformed (PMID 39934342)
- KEAP1 protein affects the reaction [[the compound results in increased lipid oxidation] which results in increased abundance of Malondialdehyde], in Liver, Cell Line, Transformed (PMID 39934342)
- SLC7A11 protein inhibits the reaction [[the compound results in increased lipid oxidation] which results in increased abundance of Malondialdehyde], in Liver, Cell Line, Transformed (PMID 39934342)

Compound: Firemaster BP-6 (MeSH C015885)
